Phospholipid cyclopropane fatty acid
KEGG compound C04340

## Properties
- Formula: C15H24O8PR3

## Reactions
- S-Adenosyl-L-methionine + Phospholipid olefinic fatty acid <=> S-Adenosyl-L-homocysteine + Phospholipid cyclopropane fatty acid (R03411, EC 2.1.1.79)

## Comment
- Generic compound in reaction hierarchy

## Cross-references
- PubChem: 6991
